A mathematical model (Homo sapiens)

Compartments: plasma (size 1)

Species
- T: initial 180000; EFO:0001460. uninfected T-cells
- T*: symbol T_i; initial 1675; BTO:0000152. infected T-cells
- V_I: initial 134000; NCIT:C14283. infectious virius (V I )
- V_NI: initial 0. non-infectious virus (V NI )

Reactions
1. creation of T-cells: (nothing) => T
   rate = plasma * Constant_flux__irreversible(lambda)
2. loss of uninfected T-cell: T => (nothing)
   rate = plasma * delta1 * T
3. T-cell infection: T => T*
   modifier: V_I (raises the rate)
   rate = plasma * Function_for_T_cell_infection_1(T, V_I, k)
4. infected T-cell lysis: T* => (nothing)
   rate = plasma * delta * T_i
5. release of infectious virions on lysis: (nothing) => V_I
   modifier: T* (raises the rate)
   rate = plasma * Function_for_release_of_infectious_virions_on_lysis_1(N, T_i, delta, np)
6. release of non infectious virions on lysis: (nothing) => V_NI
   modifier: T* (raises the rate)
   rate = plasma * Function_for_release_of_non_infectious_virions_on_lysis(N, T_i, delta, np)
7. clearance of infectious virions: V_I => (nothing)
   rate = plasma * Function_for_clearance_of_infectious_virions(V_I, c)
8. non-infect. virion clearance: V_NI => (nothing)
   rate = plasma * c * V_NI

Rules and equations
- HIV = V_I + V_NI

Functions
- Constant_flux__irreversible(v) = v
- Function_for_T_cell_infection_1(T, V_I, k) = k * V_I * T
- Function_for_release_of_infectious_virions_on_lysis_1(N, T_i, delta, np) = (1 - np) * N * delta * T_i
- Function_for_clearance_of_infectious_virions(V_I, c) = c * V_I
- Function_for_release_of_non_infectious_virions_on_lysis(N, T_i, delta, np) = np * N * delta * T_i

Parameters
k = 3.43e-08 l/(s*#); delta = 0.5 1/ms; N = 480 1; c = 3 1/ms; np = 0.5 1; lambda = 10 #/(l*s); delta1 = 0.03 1/ms

This is Nelson2000- HIV-1 general model 1 (BioModels BIOMD0000000875).

Organism: Homo sapiens
Publication: PMID 10701304
Annotated as: DOID:526, GO:0042493

This is the general model without delay described by the equation system (1) in: A model of HIV-1 pathogenesis that includes an intracellular delay.
Nelson PW, Murray JD, Perelson AS; Math Biosci. 2000 Feb;163(2):201-15. PMID: 10701304 ; doi: 10.1016/S0025-5564(99)00055-3
Abstract:
Mathematical modeling combined with experimental measurements have yielded important insights into HIV-1 pathogenesis. For example, data from experiments in which HIV-infected patients are given potent antiretroviral drugs that perturb the infection process have been used to estimate kinetic parameters underlying HIV infection. Many of the models used to analyze data have assumed drug treatments to be completely efficacious and that upon infection a cell instantly begins producing virus. We consider a model that allows for less then perfect drug effects and which includes a delay in the initiation of virus production. We present detailed analysis of this delay differential equation model and compare the results to a model without delay. Our analysis shows that when drug efficacy is less than 100%, as may be the case in vivo, the predicted rate of decline in plasma virus concentration depends on three factors: the death rate of virus producing cells, the efficacy of therapy, and the length of the delay. Thus, previous estimates of infected cell loss rates can be improved upon by considering more realistic models of viral infection.
Author Keywords: HIV; Delay; Viral life cycle; T-cells
As there are no results given for this model in the article it cannot be checked for MIRIAM compliance. The SBML file should be equivalent to the described ODE file though.